# copper metabolism domain containing 1
Class: protein
Family: COMMD proteins
Genes: human COMMD1; mouse Commd1; rat Commd1

Ligands:
1. CIGB-552 (binding; human; PMID 23401744)